Causal activity model. Organism: Homo sapiens.

1. protein-cysteine S-palmitoyltransferase activity, enabled by ZDHHC5 [direct assay: PMID 38599239]
   input: GSDMD [PMID 38599239]
   part of: positive regulation of pyroptotic inflammatory response [PMID 38599239]
   indirectly positively regulates (+) step 3 (CASP1 cysteine-type endopeptidase activity) [direct assay: PMID 38599239]
2. protein-cysteine S-palmitoyltransferase activity, enabled by ZDHHC9 [direct assay: PMID 38599239]
   input: GSDMD [PMID 38599239]
   part of: positive regulation of pyroptotic inflammatory response [PMID 38599239]
   indirectly positively regulates (+) step 3 (CASP1 cysteine-type endopeptidase activity) [direct assay: PMID 38599239]
3. cysteine-type endopeptidase activity, enabled by CASP1 [direct assay: PMID 32109412]
   input: GSDMD [PMID 32109412]
   occurs in: cytosol [PMID 20197547]
   part of: protein maturation [PMID 32109412]
   directly positively regulates (+) step 4 (GSDMD phosphatidylinositol-4,5-bisphosphate binding) [direct assay: PMID 32109412]
4. phosphatidylinositol-4,5-bisphosphate binding, enabled by GSDMD [direct assay: PMID 27281216]
   occurs in: plasma membrane [PMID 32109412]
   part of: pyroptotic cell death [PMID 32109412]
   directly positively regulates (+) step 5 (GSDMD wide pore channel activity) [direct assay: PMID 27281216]
5. wide pore channel activity, enabled by GSDMD [direct assay: PMID 32109412]
   occurs in: plasma membrane [PMID 32109412]
   part of: pyroptotic cell death [PMID 32109412]

Gene products: CASP1, GSDMD, ZDHHC5, ZDHHC9

Model: GSDMD palmitoylation by ZDHHC5 and ZDHHC9 promotes pyroptosis (Human).